CLDN7 (claudin 7)
Signalling relations curated in SPIKE. Organism: Homo sapiens.

- Upstream: TWIST1 regulates (effect not stated) CLDN7 by transcription regulation [Mironchik 2005, PMID 16322226]
- Upstream: SOX9 regulates (effect not stated) CLDN7 by transcription regulation [Darido 2008, PMID 18519685]
- Interacts with: RHOXF2 (Y2H) [PMID 16189514]